# Outer capsid protein VP4 (UniProt P13842, HMDBP14285); also called Hemagglutinin

Organism: Human rotavirus strain KU
Specific function: Spike-forming protein that mediates virion attachment to the host epithelial cell receptors and plays a major role in cell penetration, determination of host range restriction and virulence. Rotavirus attachment and entry into the host cell probably involves multiple sequential contacts between the outer capsid proteins VP4 and VP7, and the cell receptors. It is subsequently lost, together with VP7, following virus entry into the host cell. Following entry into the host cell, low intracellular or intravesicular Ca(2+) concentration probably causes the calcium-stabilized VP7 trimers to dissociate from the virion. This step is probably necessary for the membrane-disrupting entry step and the release of VP4, which is locked onto the virion by VP7. During the virus exit from the host cell, VP4 seems to be required to target the newly formed virions to the host cell lipid rafts.Forms the spike 'foot' and 'body' and acts as a membrane permeabilization protein that mediates release of viral particles from endosomal compartments into the cytoplasm. During entry, the part of VP5* that protrudes from the virus folds back on itself and reorganizes from a local dimer to a trimer. This reorganization may be linked to membrane penetration by exposing VP5* hydrophobic region. In integrin-dependent strains, VP5* targets the integrin heterodimer ITGA2/ITGB1 for cell attachment.Forms the head of the spikes and mediates the recognition of specific host cell surface glycans. It is the viral hemagglutinin and an important target of neutralizing antibodies. In sialic acid-dependent strains, VP8* binds to host cell sialic acid, most probably a ganglioside, providing the initial contact. In some other strains, VP8* mediates the attachment to histo-blood group antigens (HBGAs) for viral entry.
Domains: Rota_VP4_MID (PF17477), VP4_helical (PF17478)

## Gene Ontology
Biological process: viral entry via permeabilization of inner membrane; permeabilization of host organelle membrane involved in viral entry into host cell; virion attachment to host cell
Cellular component: host cytoskeleton; host cell rough endoplasmic reticulum; host cell endoplasmic reticulum-Golgi intermediate compartment; viral outer capsid; host cell plasma membrane; membrane

## References
PMID 16575520, PMID 11907248, PMID 2453680, PMID 16415027